SBML model, repository sybila/biodivine-boolean-models: Human Gonadal Sex Determination

Publication: PMID 26573569

BACKGROUND: Gonadal sex determination (GSD) in humans is a complex biological process that takes place in early stages of embryonic development when the bipotential gonadal primordium (BGP) differentiates towards testes or ovaries. This decision is directed by one of two distinct pathways embedded in a GSD network activated in a population of coelomic epithelial cells, the Sertoli progenitor cells (SPC) and the granulosa progenitor cells (GPC). In males, the pathway is activated when the Sex-Determining Region Y (SRY) gene starts to be expressed, whereas in females the WNT4/ β-catenin pathway promotes the differentiation of the GPCs towards ovaries. The interactions and dynamics of the elements that constitute the GSD network are poorly understood, thus our group is interested in inferring the general architecture of this network as well as modeling the dynamic behavior of a set of genes associated to this process under wild-type and mutant conditions. METHODS: We reconstructed the regulatory network of GSD with a set of genes directly associated with the process of differentiation from SPC and GPC towards Sertoli and granulosa cells, respectively. These genes are experimentally well-characterized and the effects of their deficiency have been clinically reported. We modeled this GSD network as a synchronous Boolean network model (BNM) and characterized its attractors under wild-type and mutant conditions. RESULTS: Three attractors with a clear biological meaning were found; one of them corresponding to the currently known gene expression pattern of Sertoli cells, the second correlating to the granulosa cells and, the third resembling a disgenetic gonad. CONCLUSIONS: The BNM of GSD that we present summarizes the experimental data on the pathways for Sertoli and granulosa establishment and sheds light on the overall behavior of a population of cells that differentiate within the developing gonad. With this model we propose a set of regulatory interactions needed to activate either the SRY or the WNT4/ β-catenin pathway as well as their downstream targets, which are critical for further sex differentiation. In addition, we observed a pattern of altered regulatory interactions and their dynamics that lead to some disorders of sex development (DSD).

Compartments: cytosol

Species
- SOX9: symbol S_1; initial 0; levels 0-1. Transcription factor SOX-9 Gene: SOX9 UniProt ID: P48436 Gene ID: 6662
- DKK1: symbol S_2; initial 0; levels 0-1. Dickkopf-related protein 1 Gene: DKK1 UniProt ID: O94907 Gene ID: 22943
- NR5A1: symbol S_3; initial 0; levels 0-1. Steroidogenic factor 1 Gene: NR5A1 UniProt ID: Q13285 Gene ID: 2516
- CBX2: symbol S_4; initial 0; levels 0-1. Chromobox protein homolog 2 Gene: CBX2 UniProt ID: Q14781 Gene ID: 84733
- UGR: symbol S_5; initial 0; levels 0-1. urogenital ridge This node encompasses the following genes: LHX1, LHX9, EMX2, PAX2 and, PAX8
- WNT4: symbol S_6; initial 0; levels 0-1. Protein Wnt-4 Gene: WNT4 UniProt ID: P56705 Gene ID: 54361
- AMH: symbol S_7; initial 0; levels 0-1. Muellerian-inhibiting factor Gene: AMH UniProt ID: P03971 Gene ID: 268
- SRY: symbol S_8; initial 0; levels 0-1. Sex-determining Region Y gene Gene: SRY UniProt ID: Q05066 Gene ID: 6736
- RSPO1: symbol S_9; initial 0; levels 0-1. R-spondin-1 Gene: RSPO1 UniProt ID: Q2MKA7 Gene ID: 284654
- NR0B1: symbol S_10; initial 0; levels 0-1. Nuclear receptor subfamily 0 group B member 1 Gene: NR0B1 UniProt ID: P51843 Gene ID: 190
- FGF9: symbol S_11; initial 0; levels 0-1. Fibroblast growth factor 9 Gene: FGF9 UniProt ID: P31371 Gene ID: 2254
- CTNNB1: symbol S_12; initial 0; levels 0-1. Catenin beta-1 Gene: CTNNB1 UniProt ID: P35222 Gene ID: 1499
- PGD2: symbol S_13; initial 0; levels 0-1. Prostaglandin D₂
- DHH: symbol S_14; initial 0; levels 0-1. Desert hedgehog protein Gene: DHH UniProt ID: O43323 Gene ID: 50846
- GATA4: symbol S_15; initial 0; levels 0-1. Transcription factor GATA-4 Gene: GATA4 UniProt ID: P43694 Gene ID: 2626
- DMRT1: symbol S_16; initial 0; levels 0-1. Doublesex- and mab-3-related transcription factor 1 Gene: DMRT1 UniProt ID: Q9Y5R6 Gene ID: 1761
- WT1pKTS: symbol S_17; initial 0; levels 0-1. Wilms tumor protein +KTS isoform Gene: WT1 UniProt ID: P19544 Gene ID: 7490
- WT1mKTS: symbol S_18; initial 0; levels 0-1. Wilms tumor protein -KTS isoform Gene: WT1 UniProt ID: P19544 Gene ID: 7490
- FOXL2: symbol S_19; initial 0; levels 0-1. Forkhead box protein L2 Gene: FOXL2 UniProt ID: P58012 Gene ID: 668

Logical rules
- SOX9: level 1 if S_15 = 1 and S_8 = 1 and S_3 = 1 and not (S_12 = 1 or S_19 = 1 or S_6 = 1) or S_4 = 1 and S_8 = 1 and not (S_12 = 1 or S_19 = 1 or S_6 = 1) or S_11 = 1 and S_1 = 1 and not (S_12 = 1 or S_19 = 1 or S_6 = 1) or S_13 = 1 and not (S_12 = 1 or S_19 = 1 or S_6 = 1) or S_8 = 1 and not (S_12 = 1 or S_19 = 1 or S_6 = 1); otherwise 0
   inputs: SRY (activates), WNT4 (inhibits), GATA4 (activates), CTNNB1 (inhibits), PGD2 (activates), NR5A1 (activates), CBX2 (activates), SOX9 (activates), FOXL2 (inhibits), FGF9 (activates)
   CBX2 with SRY activates SOX9. FGF9 with SOX9 activates SOX9. CTNNB1, FOXL2, and WNT4 inhibit SOX9. GATA4 with NR5A1 and SRY activates SOX9. PGD2 activates SOX9.
- DKK1: level 1 if S_8 = 1 or S_1 = 1; otherwise 0
   inputs: SRY (activates), SOX9 (activates)
   SOX9 and SRY are predicted activators for DKK1.
- NR5A1: level 1 if S_15 = 1 and not (S_10 = 1 and S_6 = 1) or S_5 = 1 and not (S_10 = 1 and S_6 = 1) or S_4 = 1 and not (S_10 = 1 and S_6 = 1) or S_18 = 1 and not (S_10 = 1 and S_6 = 1); otherwise 0
   inputs: WNT4 (activates), GATA4 (activates), WT1mKTS (activates), UGR (activates), CBX2 (activates), NR0B1 (inhibits)
   CBX2 activates NR5A1. NR0B1 with WNT4 inhibits NR5A1. WT1mKTS activates NR5A1. UGR activates NR5A1. GATA4 activates NR5A1.
- CBX2: level 1 if S_5 = 1 and not (S_10 = 1 and S_6 = 1 and S_12 = 1); otherwise 0
   inputs: WNT4 (activates), CTNNB1 (activates), UGR (activates), NR0B1 (inhibits)
   NR0B1 with CTNNB1 and WNT4 inhibits CBX2. UGR activatesCBX2.
- UGR: level 1 if S_5 = 1 and not (S_3 = 1 or S_6 = 1); otherwise 0
   inputs: WNT4 (inhibits), UGR (activates), NR5A1 (inhibits)
   UGR activates UGR. NR5A1 and WNT4 inhibit UGR.
- WNT4: level 1 if S_15 = 1 and not (S_11 = 1 or S_2 = 1) or S_12 = 1 and not (S_11 = 1 or S_2 = 1) or S_9 = 1 and not (S_11 = 1 or S_2 = 1) or S_10 = 1 and not (S_11 = 1 or S_2 = 1); otherwise 0
   inputs: GATA4 (activates), CTNNB1 (activates), DKK1 (inhibits), FGF9 (inhibits), RSPO1 (activates), NR0B1 (activates)
   GATA4 activates WNT4. NR0B1 activates WNT4. RSPO1 activates WNT4. FGF9 inhibits WNT4. DKK1 inhibits WNT4. CTNNB1 activates WNT4.
- AMH: level 1 if S_1 = 1 and (S_15 = 1 and S_18 = 1 and S_3 = 1 or S_15 = 1 and S_3 = 1) and not (S_10 = 1 and S_12 = 1); otherwise 0
   inputs: GATA4 (activates), CTNNB1 (activates), WT1mKTS (activates), NR5A1 (activates), SOX9 (activates), NR0B1 (inhibits)
   SOX9 with GATA4 and NR5A1 or GATA4 and NR5A1 and WT1mKTs activates AMH. NROB1 with CTNNB1 inhibits AMH.
- SRY: level 1 if S_15 = 1 and S_3 = 1 and S_4 = 1 and S_17 = 1 and not (S_12 = 1) or S_8 = 1 and not (S_12 = 1) or S_4 = 1 and S_18 = 1 and S_3 = 1 and not (S_12 = 1) or S_1 = 1 and not (S_12 = 1); otherwise 0
   inputs: SRY (activates), GATA4 (activates), CTNNB1 (inhibits), WT1mKTS (activates), NR5A1 (activates), CBX2 (activates), SOX9 (activates), WT1pKTS (activates)
   SRY activates SRY. CBX2 wtih NR5A1 and WT1mKTS activates SRY. SOX9 activates SRY. GATA4 with CBX2, NRA1, and WT1pKTS activates SRY. CTNNB1 inhibits SRY.
- RSPO1: level 1 if S_6 = 1 and not (S_2 = 1) or S_12 = 1 and not (S_2 = 1); otherwise 0
   inputs: WNT4 (activates), CTNNB1 (activates), DKK1 (inhibits)
   DKK1 inhibits RSPO1. CTNNB1 and WNT4 activate RSPO1.
- NR0B1: level 1 if S_18 = 1 and not (S_3 = 1 and S_1 = 1) or S_6 = 1 and S_12 = 1 and not (S_3 = 1 and S_1 = 1); otherwise 0
   inputs: WNT4 (activates), CTNNB1 (activates), WT1mKTS (activates), NR5A1 (inhibits), SOX9 (activates)
   NR5A1 with SOX9 inhibits NR0B1. WT1mKTS activates NR0B1. WNT4 with CTNNB1 activates NR0B1.
- FGF9: level 1 if S_1 = 1 and not (S_6 = 1); otherwise 0
   inputs: WNT4 (inhibits), SOX9 (activates)
   SOX9 activates FGF9. WNT4 inhibits FGF9.
- CTNNB1: level 1 if S_9 = 1 and not (S_8 = 1 or S_1 = 1 and S_7 = 1) or S_6 = 1 and not (S_8 = 1 or S_1 = 1 and S_7 = 1); otherwise 0
   inputs: SRY (inhibits), WNT4 (activates), AMH (activates), SOX9 (inhibits), RSPO1 (activates)
   SOX9 with AMH inhibits CTNNB1. RSPO1 and WNT4 activate CTNNB1. AMH is a predicted activator for CTNNB1. SRY inhibits CTNNB1.
- PGD2: level 1 if S_1 = 1; otherwise 0
   inputs: SOX9 (activates)
   SOX9 activates PGD2.
- DHH: level 1 if S_1 = 1; otherwise 0
   inputs: SOX9 (activates)
   SOX9 activates DHH.
- GATA4: level 1 if S_8 = 1 or S_5 = 1 or S_6 = 1 or S_3 = 1; otherwise 0
   inputs: SRY (activates), WNT4 (activates), UGR (activates), NR5A1 (activates)
   WNT4 activates GATA. UGR activates GATA4. SRY activates GATA4. NR5A1 activates GATA4.
- DMRT1: level 1 if S_1 = 1 and not (S_19 = 1) or S_8 = 1 and not (S_19 = 1); otherwise 0
   inputs: SRY (activates), SOX9 (activates), FOXL2 (inhibits)
   SOX9 and SRY are activators for DMRT1. FOXL2 inhibits DMRT1.
- WT1pKTS: level 1 if S_5 = 1 and not (S_6 = 1 and S_12 = 1) or S_15 = 1 and not (S_6 = 1 and S_12 = 1); otherwise 0
   inputs: WNT4 (inhibits), GATA4 (activates), CTNNB1 (activates), UGR (activates)
   WNT4 with CTNNB1 inhibits WT1pKTS. UGR activates WT1pKTS. GATA4 activates WT1pKTS.
- WT1mKTS: level 1 if S_5 = 1 or S_15 = 1; otherwise 0
   inputs: GATA4 (activates), UGR (activates)
   GATA4 activates WT1mKTS. UGR activates WT1mKTS.
- FOXL2: level 1 if S_6 = 1 and S_12 = 1 and not (S_1 = 1 or S_16 = 1); otherwise 0
   inputs: WNT4 (activates), CTNNB1 (activates), SOX9 (inhibits), DMRT1 (inhibits)
   SOX9 inhibits FOXL2. DMRT1 inhibits FOXL2. WNT4 with CTNNB1 activates FOXL2.